Target: RAB34
Organism: Homo sapiens
Identifier: Q9BZG1
Protein name: Ras-related protein Rab-34

Regulation collected from pathway and interaction resources:
1. SRC (Proto-oncogene tyrosine-protein kinase Src) acts on RAB34 [PhosphoSite; PMID 29622794]
2. TGFBR1 (TGF-beta receptor type-1) acts on RAB34 [HPRD, PhosphoPoint; PMID 15761153]
3. AR (Androgen receptor) regulates transcription of RAB34 [HTRIdb; PMID 20610535]
4. hsa-miR-9 targets the mRNA of RAB34 [miRTarBase; PMID 19531230, 23627607]
5. Phosphorylation at Tyr247 by SRC [PhosphoSite]

Intercellular roles and location: intracellular